Reaction: L-Ornithine + Carbamoyl phosphate <-> Phosphate + L-Citrulline (SABIO-RK) (part 4 of 4)

Stenella sp.: ornithine carbamoyltransferase (EC 2.1.3.3). Source: An essential lysine in the substrate-binding site of ornithine carbamoyltransferase (PMID 8706746).
  - Carbamoyl phosphate + L-Ornithine => L-Citrulline + Phosphate; tissue liver; inhibited by Pyridoxal phosphate; rate law Inhibition; pH 7.8, 37 °C; half-life 46.2 s, Ki(Pyridoxal phosphate) 0.00077 M, rate const. 0.015 s^-1, concentration(unknown compound) 0.0004 mg/ml, concentration(Carbamoyl phosphate) 0.01 M, concentration(Pyridoxal phosphate) 0.0005 to 0.002 M, concentration(L-Ornithine) 0.01 M
  - Carbamoyl phosphate + L-Ornithine => L-Citrulline + Phosphate; tissue liver; inhibited by Pyridoxal phosphate; rate law Michaelis-Menten; pH 7.8, 37 °C; concentration(unknown compound) 0.0004 mg/ml, Km(L-Ornithine) 0.00026 M, concentration(Carbamoyl phosphate) 0.01 M, kcat 6.45 s^-1, concentration(Pyridoxal phosphate) 0.002 M
  - L-Ornithine + Carbamoyl phosphate => L-Citrulline + Phosphate; tissue liver; rate law Michaelis-Menten; pH 7.8, 37 °C; concentration(unknown compound) 0.0004 mg/ml, concentration(Carbamoyl phosphate) 0.01 M, kcat 66.6 s^-1, Km(L-Ornithine) 0.0003 M
  - Carbamoyl phosphate + L-Ornithine => L-Citrulline + Phosphate; tissue liver; rate law Michaelis-Menten; pH 7.8, 37 °C; concentration(L-Ornithine) 0.01 M, kcat 165.7 s^-1, concentration(unknown compound) 0.0004 mg/ml, Km(Carbamoyl phosphate) 6.9e-05 M
  - Carbamoyl phosphate + L-Ornithine => Phosphate + L-Citrulline; tissue liver; inhibited by Pyridoxal phosphate; rate law Michaelis-Menten; pH 7.8, 37 °C; concentration(unknown compound) 0.0004 mg/ml, Km(Carbamoyl phosphate) 9.8e-05 M, concentration(L-Ornithine) 0.01 M, concentration(Pyridoxal phosphate) 0.002 M, kcat 48.7 s^-1
Streptomyces clavuligerus: ornithine carbamoyltransferase (EC 2.1.3.3).
  - Carbamoyl phosphate + L-Ornithine => Phosphate + L-Citrulline; rate law Michaelis-Menten; pH 7.5, 30 °C; Km(L-Ornithine) 0.0007 M, concentration(Carbamoyl phosphate) 0.05 M, concentration(unknown compound) 0.0025 to 5 mg/ml, concentration(L-Ornithine) 0.001 to 0.005 M
  - Carbamoyl phosphate + L-Ornithine => Phosphate + L-Citrulline; rate law Michaelis-Menten; pH 8.7, 30 °C; concentration(Carbamoyl phosphate) 0.05 M, concentration(unknown compound) 0.0025 to 5 mg/ml, Km(L-Ornithine) 0.0007 M, concentration(L-Ornithine) 0.001 to 0.005 M
  - Phosphate + L-Citrulline => Carbamoyl phosphate + L-Ornithine; rate law Michaelis-Menten; pH 6.8, 30 °C; Vmax 6.667e-06 katal l^-1, Km(L-Citrulline) 0.00137 M
  - L-Ornithine + Carbamoyl phosphate => Phosphate + L-Citrulline; rate law Competitive inhibition; pH 8, 30 °C; concentration(Norvaline) 0 to 0.002 M, Ki(Norvaline) 0.00031 M, concentration(L-Ornithine) 0.001 to 0.005 M
  - L-Ornithine + Carbamoyl phosphate => Phosphate + L-Citrulline; rate law Competitive inhibition; pH 8, 30 °C; concentration(Carbamoyl phosphate) 0.00185 to 0.01 M, concentration(N(delta)-(Phosphonoacetyl)-L-ornithine) 0 to 0.00012 M, Ki(N(delta)-(Phosphonoacetyl)-L-ornithine) 4e-05 M, concentration(L-Ornithine) 0 to 0.005 M
  - Carbamoyl phosphate + L-Ornithine => Phosphate + L-Citrulline; rate law Michaelis-Menten; pH 8, 30 °C; concentration(L-Ornithine) 0.025 M, concentration(Carbamoyl phosphate) 0.0018 to 0.005 M, Km(Carbamoyl phosphate) 0.00606 ± 0.0001 M, concentration(unknown compound) 0.0025 to 5 mg/ml
Streptomyces clavuligerus: ornithine carbamoyltransferase (EC 2.1.3.3). Source: New type of hexameric ornithine carbamoyltransferase with arginase activity in the cephamycin producers streptomyces clavuligerus and nocardia lactamdurans (PMID 8947483).
  - L-Ornithine + Carbamoyl phosphate => Phosphate + L-Citrulline; rate law Michaelis-Menten; pH 8, 30 °C; Km(L-Ornithine) 0.0023 M, concentration(unknown compound) 0.0025 to 5 mg/ml, concentration(Carbamoyl phosphate) 0.05 M, concentration(L-Ornithine) 0.001 to 0.005 M
Sus scrofa: ornithine carbamoyltransferase (EC 2.1.3.3).
  - Carbamoyl phosphate + L-Ornithine => Phosphate + L-Citrulline; pH 7.5, 37 °C; Km(L-Ornithine) 0.00158 ± 0.00012 M, Vmax 15.26 ± 1.137 mol s^-1 g^-1, concentration(Carbamoyl phosphate) 0.04 M, concentration(L-Ornithine) 0.001 to 0.06 M
  - L-Ornithine + Carbamoyl phosphate => Phosphate + L-Citrulline; pH 7.5, 37 °C; concentration(L-Ornithine) 0.015 M, Km(Carbamoyl phosphate) 0.00046 ± 5e-05 M, concentration(Carbamoyl phosphate) 0.001 to 0.06 M, Vmax 15.44 ± 1.217 mol s^-1 g^-1
Sus scrofa: ornithine carbamoyltransferase (EC 2.1.3.3), OTC (O19072). Source: Purification and properties of porcine liver ornithine transcarbamylase (PMID 8135541).
  - L-Ornithine + Carbamoyl phosphate => Phosphate + L-Citrulline; tissue liver; pH 8, 37 °C; Km(Carbamoyl phosphate) 0.0013 M, concentration(Carbamoyl phosphate) 0 to 0.01 M, concentration(L-Ornithine) 0.0004 to 0.001 M, Km(L-Ornithine) 0.00041 M
  - L-Ornithine + Carbamoyl phosphate => L-Citrulline + Phosphate; tissue liver; inhibited by N-Phosphonoacetyl-L-ornithine; rate law Competitive inhibition; pH 8, 37 °C; concentration(N-Phosphonoacetyl-L-ornithine) 5e-07 M, Ki(N-Phosphonoacetyl-L-ornithine) 1.3e-07 M, concentration(Carbamoyl phosphate) 0.0001 to 0.01 M
Sus scrofa: ornithine carbamoyltransferase (EC 2.1.3.3), OTC (O19072). Source: Compartmentation and kinetics of urea cycle enzymes in porcine enterocytes (PMID 9734336).
  - L-Ornithine + Carbamoyl phosphate => Phosphate + L-Citrulline; tissue enterocyte; pH 7.5, 37 °C; concentration(L-Ornithine) 0.001 to 0.06 M, Km(L-Ornithine) 0.00513 ± 0.00024 M, Vmax 11.89 ± 0.3717 mol s^-1 g^-1, concentration(Carbamoyl phosphate) 0.04 M
  - L-Ornithine + Carbamoyl phosphate => Phosphate + L-Citrulline; tissue enterocyte; pH 7.5, 37 °C; concentration(L-Ornithine) 0.015 M, Vmax 11.66 ± 0.535 mol s^-1 g^-1, Km(Carbamoyl phosphate) 0.0171 ± 0.0012 M, concentration(Carbamoyl phosphate) 0.001 to 0.06 M
Thermus thermophilus: ornithine carbamoyltransferase (EC 2.1.3.3), argF (P96134). Source: Ornithine carbamoyltransferase from the extreme thermophile Thermus thermophilus--analysis of the gene and characterisation of the protein (PMID 9346304).
  - Carbamoyl phosphate + L-Ornithine => L-Citrulline + Phosphate; rate law Michaelis-Menten; recombinant; pH 7, 55 °C; Km(L-Ornithine) 0.0001 M, concentration(L-Ornithine) 0 to 0.002 M
  - Carbamoyl phosphate + L-Ornithine => Phosphate + L-Citrulline; rate law Michaelis-Menten; recombinant; pH 7, 55 °C; Km(Carbamoyl phosphate) 0.0001 M, concentration(Carbamoyl phosphate) 0 to 0.005 M
Trichomonas vaginalis: ornithine carbamoyltransferase (EC 2.1.3.3). Source: The pathway of arginine catabolism in the parasitic flagellate Trichomonas vaginalis (PMID 6312311).
  - Phosphate + L-Citrulline => Carbamoyl phosphate + L-Ornithine; pH 6, 37 °C; Vmax 1.095e-09 mol s^-1 g^-1, concentration(L-Citrulline) 0 to 0.01 M, Km(L-Citrulline) 7.1e-05 M